Organism: Yersinia pestis

Member: Altronate oxidoreductase, gene uxaB (YPO0580), UniProt Q8ZIC5, EC 1.1.1.58
  D-altronate + NAD(+) = keto-D-tagaturonate + NADH + H(+) [RHEA:17813]
  Evidence for the pathway: by sequence model
Member: Uronate isomerase, gene uxaC (YPO0579), UniProt Q8ZIC6, EC 5.3.1.12
  D-glucuronate = D-fructuronate [RHEA:13049]
  aldehydo-D-galacturonate = keto-D-tagaturonate [RHEA:27702]
  Evidence for the pathway: by sequence model
Member: Mannonate dehydratase, gene uxuA (YPO1283), UniProt Q8ZGK8, EC 4.2.1.8
  D-mannonate = 2-dehydro-3-deoxy-D-gluconate + H2O [RHEA:20097]
  Cofactors: Fe(2+), Mn(2+)
  Function: Catalyzes the dehydration of D-mannonate.
  Evidence for the pathway: by sequence model

Pathway: pentose and glucuronate interconversion (carbohydrate metabolism) in Yersinia pestis.
